Reaction catalysed:
- 5-hydroxyanthranilate + (E)-4-coumaroyl-CoA = avenanthramide A + CoA
- 5-hydroxyanthranilate + (E)-caffeoyl-CoA = avenanthramide C + CoA
Rhea reactions: 5-hydroxyanthranilate + (E)-4-coumaroyl-CoA = avenanthramide A + CoA (RHEA:66932); 5-hydroxyanthranilate + (E)-caffeoyl-CoA = avenanthramide C + CoA (RHEA:66936)

Swiss-Prot proteins (2 in 1 organisms):
- Avena sativa (Oat): HHT1 (Q7XXP3), HHT4 (A0A4Y5UJ70)

This is EC 2.3.1.302, hydroxycinnamoyl-CoA:5-hydroxyanthranilate N-hydroxycinnamoyltransferase.
Class: Transferases (EC 2.-.-.-) > Acyltransferases (EC 2.3.-.-) > Transferring groups other than amino-acyl groups (EC 2.3.1.-)
Comments:
- The enzyme participates in the biosynthesis of avenanthramides, phenolic alkaloids found mainly in oats (Avena sativa).
- It is related to EC 2.3.1.133.
- The enzyme from oat does not accept feruloyl-CoA as a substrate.
